Organism: Homo sapiens

Regulation collected from pathway and interaction resources:
AR (Androgen receptor) regulates transcription of [this gene product] [HTRIdb; PMID 20610535]

Target: GSN-AS1
Identifier: Q9NRJ2
Protein name: Putative uncharacterized protein GSN-AS1